Data on one enzyme class from the literature (BRENDA) (part 1 of 2)
Reaction: Exonucleolytic cleavage in the 3'- to 5'- direction to yield nucleoside 5'-phosphates

Bassett, C.L.; Kushner, S.R. Exonucleases I, III, and V are required for stability of ColE1-related plasmids in Escherichia coli (1984), J. Bacteriol., 157, 661-664.
Organisms: Escherichia coli
Natural substrates and products: double-stranded DNA + H2O -> ? (the enzyme is required for stability of ColE1-related plasmids, pRSF2124 or pMB9, in E. coli. Any combination of exonuclease I, III and V deficiency results in dramatically decreased stability of the plasmids)
Substrates and products: double-stranded DNA + H2O -> ?

Know, Y.W. Mechanism of action of Escherichia coli exonuclease III (1989), Biochemistry, 28, 3280-3287.
Organisms: Escherichia coli
Substrates and products: double-stranded DNA + H2O -> ? (recognizes apurinic sites, reduced apurinic sites, urea and O-alkylhydroxylamine residues of PM2 DNA); double-stranded DNA + H2O -> ? (hydrolyzes the phosphodiester bond 5'- to O-alkylhydroxylamine residue)
Metals and ions: Ca2+ (sharp optimum requirement at 1 mM for exonucleolytic and endonucleolytic activity); Mg2+ (broad optimum, requirement for exonucleolytic and endonucleolytic activity)
Thermal stability: in presence of Mg2+, exonuclease III exists in two temperature-dependent conformations. The transition temperature for the conformation change occurs at 25°C

Hagensee, M.E.; Moses, R.E. Multiple pathways for repair of hydrogen peroxide-induced DNA damage in Escherichia coli (1989), J. Bacteriol., 171, 991-995.
Organisms: Escherichia coli
Natural substrates and products: double-stranded DNA + H2O -> ? (one of two pathways of repair for hydrogen peroxide-induced DNA damage utilizes exonuclease III and DNA polymerase I)
Substrates and products: double-stranded DNA + H2O -> ?

Demple, B.; Johnson, A.; Fung, D. Exonuclease III and endonuclease IV remove 3'-blocks from DNA synthesis primers in H2O2-damaged Escherichia coli (1986), Proc. Natl. Acad. Sci. USA, 83, 7731-7735.
Organisms: Escherichia coli
Natural substrates and products: double-stranded DNA + H2O -> ? (exonuclease III and endonuclease IV remove 3'-blocks from DNA synthesis primers in H2O2-damaged E. coli)
Substrates and products: double-stranded DNA + H2O -> ?

Kow, Y.W.; Wallace, S.S. Exonuclease III recognizes urea residues in oxidized DNA (1985), Proc. Natl. Acad. Sci. USA, 82, 8354-8358.
Organisms: Escherichia coli
Natural substrates and products: double-stranded DNA + H2O -> ? (the principal biological role is the repair of DNA damage produced by free radicals)
Substrates and products: apurinic DNA + H2O -> ?; double-stranded DNA + H2O -> ? (apurinic DNA); endonucleolytic activity against apurinic DNA and against urea residues, nicking on the 5'-side of the damage; urea-containing DNA + H2O -> ?
Metals and ions: Mg2+ (optimal concentration: 2-10 mM)
Inhibitors (-): DNA (urea-containg DNA is a competitive inhibitor when apurinic DNA is used as substrate, apurinic DNA inhibits when urea-containing DNA is used as substrate)
KM: 3.5 mM for apurinic DNA; 9.5 mM for Urea-containing DNA

Linxweiler, W.; Hoerz, W. Sequence specificity of exonuclease III from E. coli (1982), Nucleic Acids Res., 10, 4845-4859.
Organisms: Escherichia coli
Substrates and products: double-stranded DNA + H2O -> ? (C-residues are cleaved off rapidly and G-residues slowly, while A and T are released at an intermediate rate); double-strand specific 3'-5'exodeoxyribonuclease

Taylor, A.F.; Weiss, B. Role of exonuclease III in the base excision repair of uracil-containing DNA (1982), J. Bacteriol., 151, 351-357.
Organisms: Escherichia coli
Natural substrates and products: double-stranded DNA + H2O -> ? (the enzyme is essential for the repair of uracil-containg DNA and apyrimidine sites)
Substrates and products: double-stranded DNA + H2O -> ?

Royer-Pokora, B.; Gordon, L.K.; Haseltine, W.A. Use of exonuclease III to determine the site of stable lesions in defined sequences of DNA: the cyclobutane pyrimidine dimer and cis and trans dichlorodiamine platinum II examples (1981), Nucleic Acids Res., 9, 4595-4609.
Organisms: Escherichia coli
Substrates and products: double-stranded DNA + H2O -> ? (exonuclease III stops one base away from the cyclobutane pyrimidine dimers)
Application: analysis (use of exonuclease III to determine the site of stable lesions in defined sequences of DNA: the cyclobutane pyrimidine dimer and cis and trans dichlorodiamine platinum II examples)

Rogers, S.G.; Weiss, B. Cloning of the exonuclease III gene of Escherichia coli (1980), Gene, 11, 187-195.
Organisms: Escherichia coli
Substrates and products: double-stranded DNA + H2O -> ? (sonicated T7 DNA)

Roychoudhury, R.; Wu, R. Novel properties of Escherichia coli exonuclease III (1977), J. Biol. Chem., 252, 4786-4789.
Organisms: Escherichia coli
Substrates and products: double-stranded DNA + H2O -> ? (product: the size of the products after 3'-5' hydrolysis is temperature-dependent. At 25°C the enzyme can hydrolyze a polynucleotide chain up to the last 5'-terminal dinucleotide. A gradation of higher 5'-terminal oligonucleotides of defined chain lengths is produced after limit digestion by the enzyme when the temperature is raised from 25°C to 60°C); the enzyme can cleave a single or two consecutive ribonucleotides from base-paired or mismatched ribonucleotides

Kirtikar, D.M.; Cathcart, G.R.; Goldthwait, D.A. Endonuclease II, apurinic acid endonuclease, and exonuclease III (1976), Proc. Natl. Acad. Sci. USA, 73, 4324-4328.
Organisms: Escherichia coli
Substrates and products: double-stranded DNA + H2O -> ? (can produce double-strand breaks in heavily alkylated DNA); enzyme does not have endonucleolytic activity at depurinated reduced sites or at alkylated sites in DNA
Inhibitors (-): ZnCl2 (0.03 mM, 95% inhibition)
Specific activity: 0.27 µmol/min/mg (exonuclease activity)
Molecular weight: 25500-26000 Da (gel filtration)

Richardson, C.C. Exonuclease III from Escherichia coli (1966), Procedures in Nucleic Acid Research (Cantoni, G. L. , Davies, D. R. , eds. ), , 212-223.
Organisms: Escherichia coli, Escherichia coli B / ATCC 11303
Substrates and products: double-stranded DNA + H2O -> ? (heat-denatured E. coli DNA; product: 5'-mononucleotides) [Escherichia coli, Escherichia coli B / ATCC 11303]; double-stranded DNA + H2O -> ? (native T7 DNA; product: 5'-mononucleotides) [Escherichia coli, Escherichia coli B / ATCC 11303]; double-stranded DNA + H2O -> ? (dAT copolymer; product: 5'-mononucleotides) [Escherichia coli, Escherichia coli B / ATCC 11303]; double-stranded DNA + H2O -> ? (native T2 DNA, weak activity; product: 5'-mononucleotides) [Escherichia coli]; double-stranded DNA + H2O -> ? (native E. coli DNA; product: 5'-mononucleotides) [Escherichia coli]; double-stranded DNA + H2O -> ? (attacks double-stranded DNA, degrading it to mononucleotides to an extent of 45-50%; product: 5'-mononucleotides) [Escherichia coli]; double-stranded DNA + H2O -> ? (native Bacillus subtilis DNA; product: 5'-mononucleotides) [Escherichia coli]; phosphatase activity: release of inorganic phosphate from 3'-phosphoryl terminated deoxyribonucleic acid [Escherichia coli, Escherichia coli B / ATCC 11303]; no hydrolysis of single-stranded short oligonucleotides, ribosomal ribonucleic acid, or the double-stranded adenylate-uridylate copolymer [Escherichia coli, Escherichia coli B / ATCC 11303]
Metals and ions: Mg2+ (required, optimal concentration is 0.7 mM) [Escherichia coli]; Mn2+ (is about equally effective as Mg2+, 0.2-0.7 mM) [Escherichia coli]
Activators (+): 2-mercaptoethanol (required) [Escherichia coli]
pH optimum: 7.7-8.4 (in Tris buffer) [Escherichia coli]
Storage: -20°C, 6 months, less than 10% loss of activity [Escherichia coli]

Richardson, C.C.; Lehman, I.R.; Kornberg, A. A deoxyribonucleic acid phosphatase-exonuclease from Escherichia coli (1964), J. Biol. Chem., 239, 251-258.
Organisms: Escherichia coli
Substrates and products: double-stranded DNA + H2O 3'-phosphoryl-terminated DNA; products: 5'-mononucleotides + phosphate + large molecular weight single stranded oligonucleotides; double-stranded DNA + H2O heat-denatured E. coli DNA; products: 5'-mononucleotides + phosphate + large molecular weight single stranded oligonucleotides; double-stranded DNA + H2O 3'-hydroxyl-terminated DNA; products: 5'-mononucleotides + phosphate + large molecular weight single stranded oligonucleotides; double-stranded DNA + H2O dAT copolymer; products: 5'-mononucleotides + phosphate + large molecular weight single stranded oligonucleotides; double-stranded DNA + H2O double stranded DNA; products: 5'-mononucleotides + phosphate + large molecular weight single stranded oligonucleotides; double-stranded DNA + H2O native E. coli DNA; products: 5'-mononucleotides + phosphate + large molecular weight single stranded oligonucleotides; double-stranded DNA + H2O native Bacillus subtilis DNA; products: 5'-mononucleotides + phosphate + large molecular weight single stranded oligonucleotides; double-stranded DNA + H2O up to 40% degradation, residual single stranded chains are resistant; products: 5'-mononucleotides + phosphate + large molecular weight single stranded oligonucleotides
Metals and ions: Ca2+ 3 mM CaCl2
Inhibitors (-): p-chloromercuribenzoate 50% inhibition of DNA phosphatase activity, 90% loss of exonuclease activity; ZnCl2 0.03 mM, 90% inhibition of DNA phosphatase activity and 88% loss of exonuclease activity
Temperature Stability [°C]: 37 30 min, in absence of Mg2+ or substrate, 93% loss of activity
pH Optimum: 7.7 8.4

Donelson, J.E.; Wu, R. Nucleotide sequence analysis of deoxyribonucleic acid. VII. Characterization of Escherichia coli exonuclease III activity for possible use in terminal nucleotide sequence analysis of duplex deoxyribonucleic acid (1972), J. Biol. Chem., 247, 4661-4668.
Organisms: Escherichia coli
Substrates and products: double-stranded DNA + H2O -> ? (at 5°C in a high salt concentration and a ratio of enzyme to DNA 3'-terminus of one, the enzyme catalyzes the hydrolysis of approximately six nucleotides from each 3'-terminus of the duplex DNA. When the ratio of exonuclease to DNA 3'-terminus is increased to two approximately 12 nucleotides are hydrolyzed from each 3'-terminus)
Application: analysis (analysis of 3'-terminal nucleotide sequences of duplex DNA. Under selected conditions the enzyme can be used to remove a small defined number of nucleotides from each 3'-terminus of duplex DNA)

Ostermeier, M.; Nixon, A.E.; Benkovic, S.J. Incremental truncation as a strategy in the engineering of novel biocatalysts (1999), Bioorg. Med. Chem., 7, 2139-2144.
Organisms: Escherichia coli
Substrates and products: double-stranded DNA + H2O -> ?
Application: analysis (the enzyme is used for incremental truncation to create a library of all possible single base-pair deletions of a given piece of DNA. Incremental truncation libraries have application in protein engineering as well as protein folding, enzyme evolution and the chemical synthesis of proteins)

Fueki, T.; Yamaguchi, K. Exonuclease III promotes in vitro binding of the replication initiator protein of plasmid pSC101 to the repeated sequences in the ori region (1991), Biochim. Biophys. Acta, 1089, 325-330.
Organisms: Escherichia coli
Natural substrates and products: double-stranded DNA + H2O -> ? (the enzyme promotes in vitro binding of the replication initiator protein of plasmid pSC101 to the repeated sequences in the ori region)
Substrates and products: double-stranded DNA + H2O -> ?

Kuo, C.F.; Mol, C.D.; Thayer, M.M.; Cunningham, R.P.; Tainer, J.A. Structure and function of the DNA repair enzyme exonuclease III from E. coli (1994), Ann. N. Y. Acad. Sci., 726, 223-235.
Organisms: Escherichia coli
Natural substrates and products: double-stranded DNA + H2O -> ? (the enzyme is responsible for repair of many types of DNA damage that arise spontaneously under normal growth conditions)
Substrates and products: double-stranded DNA + H2O -> ? (double stranded DNA); reactions catalyzed by exonuclease III: 1. double-stranded-specific 3'-5' exonuclease activity, 2. removal of a number of 3'-termini from double-stranded DNA, 3. apurinic/apyrimidinic endonuclease, 5. endonucleolytic attack at urea-N-glycoside in double-stranded DNA, 4. Rnase H activity, selectively degrades the RNA strand in RNA-DNA hybrid duplexes

Epe, B.; Pflaum, M.; Hงring, M.; Hegler, J.; Rudiger, H. Use of repair endonucleases to characterize DNA damage induced by reactive oxygen species in cellular and cell-free system (1993), Toxicol. Lett., 67, 57-72.
Organisms: Escherichia coli
Natural substrates and products: double-stranded DNA + H2O -> ? (the enzyme is used to simultaneously quantify various types of DNA modifications, which are induced by agents that generate reactive oxygen species)
Substrates and products: double-stranded DNA + H2O -> ? (recognition spectrum: regular, 1'-oxidized and 4'-oxidized apurinic/apyrimidinic sites)

Scott-Taylor, T.H.; Ahluwalia, G.; Hammond, G.W. Restriction analysis of the prototype strain of enteric adenovirus type 41 using exonuclease III (1992), J. Virol. Methods, 38, 25-38.
Organisms: Escherichia coli
Substrates and products: double-stranded DNA + H2O -> ?
Application: analysis (restriction analysis of the prototype strain of enteric adenovirus type 41 using exonulease)

Pierce, J.R.; Nazimiec, M.; Tang, M.s. Comparison of sequence preference of tomaymycin- and anthramycin-DNA bonding by exonuclease III and lambda exonuclease digestion and UvrABC nuclease incision analysis (1993), Biochemistry, 32, 7069-7078.
Organisms: Escherichia coli
Substrates and products: double-stranded DNA + H2O -> ? (the enzyme stalls 4-5 bases 3' to DNA bonding site of the two pyrrolobenzodiazepine derivatives - tomamycin and anthramycin)
Application: analysis (identification of DNA bonding sites of two pyrrolobenzodiazepine derivatives - tomamycin and anthramycin)

Mol, C.D.; Kuo, C.F.; Thayer, M.M.; Cunningham, R.P.; Tainer, J.A. Structure and function of the multifunctional DNA-repair enzyme exonuclease III (1995), Nature, 374, 381-386.
Organisms: Escherichia coli
Natural substrates and products: double-stranded DNA + H2O -> ? (major apurinic/apyrimidinic DNA-repair endonuclease)
Substrates and products: double-stranded DNA + H2O -> ?; activities exhibited by the enzyme: 1. 3'-5'-exonuclease activity, 2. apurinic/apyrimidinic DNA-repair endonuclease, 3. 3'-repair diesterase, 4. 3'-phosphomonoesterase, 5. ribonuclease

Hoheisel, J.D. On the activities of Escherichia coli exonuclease III (1993), Anal. Biochem., 209, 238-246.
Organisms: Escherichia coli
Substrates and products: double-stranded DNA + H2O -> ? (double stranded DNA); double-stranded DNA + H2O -> ? (PstI + XbaI linearized pUC18 DNA); double-stranded DNA + H2O -> ? (some four nucleotide 3'-protrusions are sensitive to digestion); PUC18 DNA PstI + H2O -> ?
Inhibitors (-): DNA; NaCl (no activity above 300 mM)
KM: 0.05 mM for PUC18 DNA PstI (31°C and 37°C, 0.05 mM base pairs); 0.75 mM for PUC18 DNA PstI (41°C, 0.05 mM base pairs)
Temperature optimum: 46 °C
Temperature range: 22-46 °C (between 22°C and 46°C the activity doubles every 6°C)
Thermal stability: 46 °C (heat inactivation above)

Gaubatz, J.W.; Flores, S.C. Purification of eucaryotic extrachromosomal circular DNAs using exonuclease III (1990), Anal. Biochem., 184, 305-310.
Organisms: Escherichia coli
Substrates and products: double-stranded DNA + H2O -> ?
Application: synthesis (enzyme is used for purification of eucaryotic extrachromosomal circular DNAs using exonuclease III)

Okano, K.; Kambara, H. DNA probe assay based on exonuclease III digestion of probes hybridized on target DNA (1995), Anal. Biochem., 228, 101-108.
Organisms: Escherichia coli
Substrates and products: double-stranded DNA + H2O -> ?
Application: analysis (use of the enzyme in a quantitative DNA probe assay based on exonuclease III digestion of probes hybridized on target DNA)

Kuo, C.F.; McRee, D.E.; Cunningham, R.P.; Tainer, J.A. Purification, crystallization and space group determination of DNA repair enzyme exonuclease III from E. coli (1993), J. Mol. Biol., 229, 239-242.
Organisms: Escherichia coli
Substrates and products: double-stranded DNA + H2O -> ?

Brakmann, S.; Lobermann, S. A further step towards single-molecule sequencing: Escherichia coli Exonuclease III degrades DNA that is fluorescently labeled at each base pair (2002), Angew. Chem., 41, 3215-3217.
Organisms: Escherichia coli
Application: medicine (the sequential degradation of completely rhodamine-labeled DNA by enzyme could be the key to a future single-molecule sequencing)

Sun, W.; Nicholson, A.W. Mechanism of action of Escherichia coli ribonuclease III. Stringent chemical requirement for the glutamic acid 117 side chain and Mn2+ rescue of the Glu117Asp mutant (2001), Biochemistry, 40, 5102-5110.
Organisms: Escherichia coli
Substrates and products: double-stranded DNA + H2O -> ?
Metals and ions: Mg2+ (required, a high concentration of Mg2+ does not inhibit enzyme nor relieve the Mn2+-dependent inhibition); Mn2+ (the optimal concentration is 1 mM, while concentrations above 5 mM are inhibitory)
Inhibitors (-): Mn2+ (at concentrations above 5 mM)
Variants: E117D (mutant is unable to cleave substrate in vitro without affecting substrate binding, substitution of Mn2+ for Mg2+ increases the activity); E117Q (mutant is unable to cleave substrate in vitro but can bind substrate, substitution of Mn2+ for Mg2+ does not increase the activity)
Subunits: homodimer (2 * 29000, SDS-PAGE, wild-type and mutant enzymes E117Q and E117D)
Molecular weight: 29000 Da (2 * 29000, SDS-PAGE, wild-type and mutant enzymes E117Q and E117D); 58000 Da (SDS-PAGE)
Purification: mutant enzymes are purified as (His)6-tagged species

Doddridge, Z.A.; Bertram, R.D.; Hayes, C.J.; Soultanas, P. Effects of vinylphosphonate internucleotide linkages on the cleavage specificity of exonuclease III and on the activity of DNA polymerase I (2003), Biochemistry, 42, 3239-3246.
Organisms: Escherichia coli
Substrates and products: double-stranded DNA + H2O -> deoxynucleoside 5'-phosphate (the enzyme degrades the phosphodiester bond from the 3 end of double-stranded DNA, vinylphosphonate internucleotide linkages alter the cleavage specificity of enzyme)

Iwasaki, Y.; Miyaike, J.; Takahashi, A.; Tsuji, T. Exonuclease III-generated series of homologous competitor DNA fragments for competitive PCR (2000), Biotechniques, 29, 228-230.
Organisms: Escherichia coli
Application: medicine (study of a simple and efficient technique for the generation of a series of multiple competitor DNA fragments for competitive PCR, based on a wild-type gene, by making use of enzyme)

Shokolenko, I.N.; Alexeyev, M.F.; Robertson, F.M.; LeDoux, S.P.; Wilson, G.L. The expression of Exonuclease III from E. coli in mitochondria of breast cancer cells diminishes mitochondrial DNA repair capacity and cell survival after oxidative stress (2003), DNA Repair, 2, 471-482.
Organisms: Escherichia coli
Natural substrates and products: the enzyme is a major AP endonuclease activity that is involved in efficient repair of oxidative lesions in bacterial DNA
Cloning: the enzyme containing the mitochondrial targeting signal of manganese superoxide dismutase is expressed in a human malignant breast epithelial cell line, MDA-MB-231, this expression results in a decrease in cell viability following exposure to oxidative stress

Fromenty, B.; Demeilliers, C.; Mansouri, A.; Pessayre, D. Escherichia coli exonuclease III enhances long PCR amplification of damaged DNA templates (2000), Nucleic Acids Res., 28; e50, ii-vii.
Organisms: Escherichia coli
Reaction and mechanism: Exonucleolytic cleavage in the 3'- to 5'- direction to yield nucleoside 5'-phosphates (four activities of enzyme: 3-5 exonuclease, RNase H, 3-phosphatase and AP endonuclease)
Substrates and products: double-stranded DNA + H2O -> deoxynucleoside 5'-phosphate (the enzyme degrades the phosphodiester bond from the 3 end of double-stranded DNA)
Application: medicine (study of a novel strategy using enzyme for direct sequencing of double-stranded DNA by MALDI-TOF mass spectroscopy); medicine (the enzyme is helpful for PCR amplification of long DNA templates)

Slaitas, A.; Ander, C.; Foldes-Papp, Z.; Rigler, R.; Yeheskiely, E. Suppression of exonucleolytic degradation of double-stranded DNA and inhibition of exonuclease III by PNA (2003), Nucleosides Nucleotides Nucleic Acids, 22, 1603-1605.
Organisms: Escherichia coli
Substrates and products: double-stranded DNA + H2O -> deoxynucleoside 5'-phosphate (the enzyme degrades the phosphodiester bond from the 3 end of double-stranded DNA)
Inhibitors (-): PNA (anti-parallel complementary PNA suppresses the degradation of double-stranded DNA by enzyme and the suppression is dependent on the amount and concentration of the PNA)
Source tissue: commercial preparation (USB Corporation Cleveland, Ohio)

Lee, H.J.; Li, Y.; Wark, A.W.; Corn, R.M. Enzymatically amplified surface plasmon resonance imaging detection of DNA by exonuclease III digestion of DNA microarrays (2005), Anal. Chem., 77, 5096-5100.
Organisms: Escherichia coli
Substrates and products: double-stranded DNA + H2O -> ?
Application: analysis (enzymatically amplified surface plasmon resonance imaging detection of DNA by exonuclease III digestion of DNA microarrays. Through the use of ExoIII in conjunction with DNA microarrays, a 100-1000 improvement in the detection limit for the multiplexed surface plasmon resonance imaging detection of 16-mer oligonucleotides is achieved. This enhancement is not as great as RNase H amplification with RNA microarrays. The major advantage of ExoIII amplification compared to RNase H is that the additional difficulty in preparing and handling RNA microarrays is avoided. The ExoIII enzymatic amplification process can be used with the more robust and cost-effective DNA microarrays that are currently applied in research areas such as gene analysis and medical diagnostics. Most DNA sequences can be detected since the activity of ExoIII is not sequence dependent)

Greenberg, M.M.; Weledji, Y.N.; Kim, J.; Bales, B.C. Repair of oxidized abasic sites by exonuclease III, endonuclease IV, and endonuclease III (2004), Biochemistry, 43, 8178-8183.
Organisms: Escherichia coli
Natural substrates and products: the enzyme is involved in repair of oxidized abasic sites

Shatilla, A.; Ishchenko, A.A.; Saparbaev, M.; Ramotar, D. Characterization of Caenorhabditis elegans exonuclease-3 and evidence that a Mg2+-dependent variant exhibits a distinct mode of action on damaged DNA (2005), Biochemistry, 44, 12835-12848.
Organisms: Caenorhabditis elegans
Substrates and products: double-stranded DNA + H2O -> ?; the enzyme possesses strong apurinic/apyrimidinic endonuclease and 3'-diesterase activity, no significant level of 3'-5' exonuclease activity following incision at apurinic/apyrimidinic site
Variants: E58A (altered Mg2+-binding properties, 3'-diesterase activity is reduced when compared to the native enzyme)
Cloning: expression as a GST-fusion protein in Saccharomyces cerevisiae
Purification: recombinant fusion protein

Hornback, M.L.; Roop, R.M.2nd. The Brucella abortus xthA-1 gene product participates in base excision repair and resistance to oxidative killing but is not required for wild-type virulence in the mouse model (2006), J. Bacteriol., 188, 1295-1300.
Organisms: Brucella abortus
Natural substrates and products: the enzyme participates in base excision repair and resistance to oxidative killing in Brucella abortus 2308, it is not required for wild-type virulence of this strain in the mouse model

Souza, L.L.; Eduardo, I.R.; Padula, M.; Leitao, A.C. Endonuclease IV and exonuclease III are involved in the repair and mutagenesis of DNA lesions induced by UVB in Escherichia coli (2006), Mutagenesis, 21, 125-130.
Organisms: Escherichia coli
Natural substrates and products: exonucleae III plays a relevant role against DNA damage induced by oxidative counterpart of UVB radiation

Kaneda, K.; Sekiguchi, J.; Shida, T. Role of the tryptophan residue in the vicinity of the catalytic center of exonuclease III family AP endonucleases: AP site recognition mechanism (2006), Nucleic Acids Res., 34, 1552-1563.
Organisms: Escherichia coli
Substrates and products: TRp212 of ExoIII is critical to the apurinic/apyrimidinic endonuclease activity of exonuclease III and binding to DNA containing a apurinic/apyrimidinic site

Burkovics, P.; Szukacsov, V.; Unk, I.; Haracska, L. Human Ape2 protein has a 3-5 exonuclease activity that acts preferentially on mismatched base pairs (2006), Nucleic Acids Res., 34, 2508-2515.
Organisms: Homo sapiens
Metals and ions: Mg2+; Mn2+
Variants: D277A (mutant lacking all enzymatic activities)
Molecular weight: 95000 Da (determined by SDS-PAGE)
pH optimum: 7.5 (3'-5' exonuclease, 3'-phosphodiesterase and AP-endonuclease activity assay)
pH range: 6-8
Temperature optimum: 37 °C (3'-5' exonuclease, 3'-phosphodiesterase and AP-endonuclease activity assay)
Cloning: into the Gateway entry vector pENTR3C, for expressing Ape2 proteins in the yeast strain BJ5464, the cDNAs are cloned in fusion with GST using the plasmid pBJ842
Purification: using a glutathione-Sepharose column

Yang, Z.; Sismour, A.M.; Benner, S.A. Nucleoside alpha-thiotriphosphates, polymerases and the exonuclease III analysis of oligonucleotides containing phosphorothioate linkages (2007), Nucleic Acids Res., 35, 3118-3127.
Organisms: Escherichia coli
Metals and ions: Mg2+
Inhibitors (-): EDTA
pH optimum: 8 (exonuclease III digestion)
Temperature optimum: 22 °C (exonuclease III digestion)

Ehrlich, N.; Anhalt, K.; Hübner, C.; Brakmann, S. Exonuclease III action on microarrays: Observation of DNA degradation by fluorescence correlation spectroscopy (2010), Anal. Biochem., 399, 251-256.
Organisms: Escherichia coli
Substrates and products: double-stranded DNA + H2O -> deoxynucleoside 5'-phosphate (immobilization of fully fluorescently labeled DNA on microarrays enables successive DNA degradation by exonuclease III. Degrades at average reaction rates that do not significantly differ from rates observed with homogeneous catalysis (i.e., in solution))
Metals and ions: Mg2+ (required for the catalysis)

Zuo, X.; Xia, F.; Xiao, Y.; Plaxco, K. Sensitive and selective amplified fluorescence DNA detection based on exonuclease III-aided target recycling (2010), J. Am. Chem. Soc., 132, 1816-1818.
Organisms: Escherichia coli
Substrates and products: double-stranded DNA + H2O -> deoxynucleoside 5'-phosphate (exonuclease III does not require a specific recognition site, so cleavage occurs irrespective of the sequence present at the blunt terminus. Amplification provided by exonuclease III leads to a 10fold increase in the final fluorescence intensity observed at 37°C upon addition of 0.001 mM target)
Application: using the cleavage function of exonuclease III on double-stranded DNA, design of an amplified DNA detection scheme employing a stem-loop DNA molecular beacon as the signaling probe. Exonuclease III used to recycle target molecules, thus leading to improved sensitivity relative to traditional molecular beacons without any significant restriction in the choice of target sequences

Guehrs, K.H.; Groth, M.; Grosse, F. A label-free assay of exonuclease activity using a pyrosequencing technique (2010), Anal. Biochem., 405, 11-18.
Organisms: Escherichia coli
Substrates and products: development of a label-free assay for the in vitro determination of double-stranded DNA-specific 3'-5' exonuclease, 35dsExo, activity possessing the high sensitivity and high-throughput potential of an established pyrosequencing protocol, overview
Source tissue: commercial preparation
pH optimum: 7.5 (assay at)
Temperature optimum: 22-30 °C (assay at 30°C or at room temperature)
Temperature range: 22-37 °C (low activity at 37°C)
Thermal stability: 75 °C (10 min, inactivation)

Cui, L.; Ke, G.; Zhang, W.Y.; Yang, C.J. A universal platform for sensitive and selective colorimetric DNA detection based on Exo III assisted signal amplification (2011), Biosens. Bioelectron., 26, 2796-2800.
Organisms: Escherichia coli
Natural substrates and products: Exo III specifically digests double-stranded DNA from 3'-OH blunt or recessed end, while it exhibits less activity on single-stranded DNA or 3'-protruding termini of double-stranded DNA
Substrates and products: development of a homogeneous, colorimetric DNA detection method, that is simple, low-cost, sensitive and selective, and consists of Exo III, a linker DNA, and two DNA-modified gold nanoparticles, overview. The target sequence-independent platform is generally applicable for DNA sensing
Source tissue: commercial preparation
pH optimum: 7.5 (assay at)
Temperature optimum: 37 °C (assay at)
Thermal stability: 70 °C (20 min, inactivation)

Yang, C.J.; Cui, L.; Huang, J.; Yan, L.; Lin, X.; Wang, C.; Zhang, W.Y.; Kang, H. Linear molecular beacons for highly sensitive bioanalysis based on cyclic Exo III enzymatic amplification (2011), Biosens. Bioelectron., 27, 119-124.
Organisms: Escherichia coli
Natural substrates and products: Exo III catalyzes stepwise removal of mononucleotides from blunt or recessed 3'-hydroxyl termini of duplex DNA, while it is not active on single-stranded DNA or 3'-protruding termini of double-stranded DNA. Different from restriction enzymes, Exo III does not require any specific enzymatic recognition sequence to function
Substrates and products: optimization of sequence analysis system using the enzyme with linear molecular beacons, i.e. linear oligonucleotide probes with a fluorophore and quencher attached to 3' terminal and penultimate nucleotides, respectively, in Exo III amplification assays to improve hybridization kinetics and reduce background noises, overview
Source tissue: commercial preparation
Temperature optimum: 37 °C (assay at)

Enzyme: EC 3.1.11.2: exodeoxyribonuclease III.
Class: Hydrolases > Acting on ester bonds > Exodeoxyribonucleases producing 5′-phosphomonoesters
Synonyms: More, EC 3.1.4.27, Escherichia coli exonuclease III, E. coli exonuclease III, nuclease, endoribo-, III, nuclease, Escherichia coli exo-, III, exo III, AP endonuclease VI, ribonuclease III, RNase III, exonuclease III, exonuclease-3, EXO-3, ExoIII, xthA-1 gene product, Ape2, 3'-5' exonuclease, exodeoxyribonuclease III, DNA pol, Sso, xthA, MtbXthA, MacExoIII, 3'-5' exonuclease III, AP-endonuclease/3'-5'exodeoxyribonuclease, class-II AP-endonuclease, class II apurinic/apyrimidinic-endonuclease/3'-5' exonuclease III
Sun 2001, Names used: ribonuclease III; RNase III
Lee 2005, Names used: exonuclease III
Shatilla 2005, Names used: EXO-3; exonuclease-3
Hornback 2006, Names used: xthA-1 gene product
Souza 2006, Names used: exo III; exonuclease III
Kaneda 2006, Names used: ExoIII; exonuclease III
Burkovics 2006, Names used: Ape2 (Ape2 exibits strong 3'-5' exonuclease and 3'-phosphodiesterase activities and has only a very weak AP-endonuclease activity); exodeoxyribonuclease III
Yang 2007, Names used: exodeoxyribonuclease III; exonuclease III
Ehrlich 2010, Names used: ExoIII; exonuclease III
Zuo 2010, Names used: ExoIII; exonuclease III
Guehrs 2010, Names used: 3'-5' exonuclease; exo III; exonuclease III
Cui 2011, Names used: exo III; exonuclease III
Yang 2011, Names used: exo III; exonuclease III